Organism: Aspergillus terreus NIH2624
Core enzymes: NR-PKS, HR-PKS

Genes, in cluster order
- ATEG_07659 (EAU31921.1; 2611 aa, +): polyketide synthase ATEG_07659
- ATEG_07660 (EAU31922.1; 481 aa, -): FAD-linked oxidoreductase ATEG_07660
- ATEG_07661 (EAU31923.1; 2737 aa, -): polyketide synthase ATEG_07661
- ATEG_07662 (EAU31924.1; 435 aa, -): FAD-dependent monooxygenase ATEG_07662
- ATEG_07663 (EAU31925.1; 255 aa, +): esterase ATEG_07663
- ATEG_07664 (EAU31926.1; 563 aa, +): major facilitator superfamily transporter ATEG_07664
- ATEG_07665 (EAU31927.1; 381 aa, -): dehydrogenase ATEG_07665
- ATEG_07666 (EAU31928.1; 631 aa, +): transcription factor ATEG_07666
- ATEG_07667 (EAU31929.1; 597 aa, +): transcription factor ATEG_07667

References: PMID 31908094, doi:10.1002/anie.201915514

The cluster makes azasperpyranone A (FunBGCs FBGC00208).